PEX10, peroxin 10 (Arabidopsis thaliana)

Lipid-related gene in the LIPID MAPS Proteome Database (LMP010760). Gene ID 817175. UniProt Q9SYU4.

Synonyms: ATPEX10; peroxin 10; PEX10; T9J22.2
Alternate names: peroxin 10
Cofactor: Name=Zn(2+); Xref=ChEBI:CHEBI:29105; Evidence={ECO:0000269 PubMed:23336935};
Disruption Phenotype: Embryo lethality at the heart stage. {ECO:0000269 PubMed:12883010, ECO:0000269 PubMed:14576288, ECO:0000269 PubMed:17215364}.
Function: Involved in the formation of peroxisomes, lipid bodies and protein bodies. Required for normal-shaped peroxisomes that can physically associate with the outer membrane of the chloroplast envelope. Not involved in beta-oxidation and glyoxylate cycle. Acts as an E3 ubiquitin-protein ligase. {ECO:0000269 PubMed:12883010, ECO:0000269 PubMed:14576288, ECO:0000269 PubMed:17215364, ECO:0000269 PubMed:17478547, ECO:0000269 PubMed:20679226, ECO:0000269 PubMed:23336935}.
Induction: Up-regulated by hydrogen peroxide. {ECO:0000269 PubMed:11118212}.
Similarity: Belongs to the pex2/pex10/pex12 family. {ECO:0000305}.
Similarity: Contains 1 RING-type zinc finger. {ECO:0000255 PROSITE-ProRule:PRU00175}.
Subcellular Location: Peroxisome {ECO:0000269 PubMed:14576288, ECO:0000269 PubMed:16169966}. Peroxisome membrane {ECO:0000305}; Peripheral membrane protein {ECO:0000305}.
Subunit: Interacts (via C-terminus) with PEX19-1. {ECO:0000269 PubMed:16923726}.
Tissue Specificity: Expressed in roots, stems, leaves, flowers and siliques. {ECO:0000269 PubMed:14576288}.
KEGG pathways: Peroxisome
GO function: ubiquitin-protein transferase activity (IDA); zinc ion binding (IEA)
GO process: attachment of peroxisome to chloroplast (IMP); embryo development ending in seed dormancy (IMP); fatty acid beta-oxidation (IMP); peroxisome organization (IMP); photorespiration (IMP); protein import into peroxisome matrix (IMP); protein monoubiquitination (IDA)
GO component: cytosol (IDA); integral component of peroxisomal membrane (IEA); peroxisome (IDA)
Domains: Peroxisome biogenesis factor 10; Pex, N-terminal; Zinc finger, RING-type; Zinc finger, RING-type, conserved site; Zinc finger, RING/FYVE/PHD-type